MOB1B (Homo sapiens): relations recorded in Comparative Toxicogenomics Database

MOB1B is affected by 1-chloro-2,4-dinitrobenzene; 4,4'-sulfonyldiphenol [PMID 31601247, 34186270]; FR900359 [PMID 37730182]; Gold [PMID 25523186]; aristolochic acid A [PMID 33212167]; benzo[a]pyrene diol epoxide I [PMID 19150397]; bisphenol A [PMID 34186270]; clorgyline [PMID 19691856]; copper(II) sulfate [PMID 19549813]; crotonaldehyde [PMID 20471460]; doxorubicin [PMID 29803840]; ethyl methanesulfonate [PMID 23649840]; fulvestrant [PMID 31601247]; methyl methanesulfonate [PMID 23649840]; quercetin [PMID 21632981]; sodium arsenite [PMID 21457566]; toluene [PMID 28245982]; urethane [PMID 28818685]; valproic acid [PMID 23179753].